HSAN Type IV
Organism: Homo sapiens
Source: DisGeNet, disease

Members (4):
1. DNMT1, NGF, NTRK1, RETREG1